Ion Channels and Their Functional Role in Vascular Endothelium
Source: PathBank, through Pathway Commons. Organism: Homo sapiens.
Genes (32): ADCY1, ADCY10, CACNA1A, CACNA1C, CACNA1G, CACNA1H, CACNA2D2, CACNB1, CHRNA4, CHRNB2, GRIN1, GRIN2A, GRIN3A, GUCY1A1, GUCY1A2, GUCY1B1, GUCY1B2, KCNQ2, KCNQ3, KCNQ4, KCNQ5, ORAI1, PRKAR1A, PRKAR1B, PRKAR2A, PRKAR2B, PRKG1, PRKG2, TRPC3, TRPC4, TRPC7, TRPV4
Small molecules (5): 3',5'-cyclic AMP; 3',5'-cyclic GMP; ATP; GTP; calcium(2+)
The pairs below are inferred automatically from reactions and complexes. Any citations are for those, not for the pair itself.

Network:
Each of ADCY1, ADCY10 changes the state of PRKAR1A, PRKAR1B, PRKAR2A, PRKAR2B [PMID 1677768, 2001286, 2114169, 3104109, 6328915, 7589461 and 23 more].
ATP is consumed under control of ADCY1, ADCY10 [PMID 7814360, 12834807, 14734786].
GTP is consumed under control of GUCY1A1, GUCY1B1 [PMID 22171090]; GUCY1A2, GUCY1B2.
ATP is used to produce 3',5'-cyclic AMP [PMID 6285339, 7814360, 12724328, 12834807, 14734786, 15521361].
GTP is used to produce 3',5'-cyclic GMP [PMID 9571173].
Each of ADCY1, ADCY10 controls production of 3',5'-cyclic AMP [PMID 7814360, 12834807, 14734786].
GUCY1A1 controls production of 3',5'-cyclic GMP [PMID 1356371, 7777544, 7983048, 9119368, 10037746, 19089323 and 3 more].
Each of GUCY1A2, GUCY1B2 controls production of 3',5'-cyclic GMP [PMID 1356371, 7777544, 7983048, 9119368, 10037746, 19089323].
GUCY1B1 controls production of 3',5'-cyclic GMP [PMID 1356371, 7777544, 7983048, 9119368, 10037746, 19089323 and 1 more].
Each of CACNA1A, CACNB1, CHRNA4, CHRNB2, GRIN1, GRIN2A, ORAI1 controls transport of the chemical calcium(2+) [PMID 1309948, 2457808, 2844759, 5961668, 6218823, 8107964 and 49 more].
Each of CACNA1C, CACNA2D2 controls transport of the chemical calcium(2+) [PMID 1309948, 2457808, 2844759, 5961668, 6218823, 7641683 and 63 more].
Each of CACNA1G, CACNA1H, GRIN3A, KCNQ2, KCNQ3, KCNQ4, KCNQ5 controls transport of the chemical calcium(2+).
Found in complexes with one another: GUCY1A1, GUCY1A2, GUCY1B1, GUCY1B2 [PMID 1683630, 2466984, 14681455, 23505436].
Found in complexes with one another: KCNQ2, KCNQ3, KCNQ4, KCNQ5 [PMID 10781098, 12890507].
Found in complexes with one another: TRPC3, TRPC4, TRPC7, TRPV4 [PMID 15972814, 16537542].
Found in complexes with one another: PRKG1, PRKG2.
Each of KCNQ2, KCNQ3, KCNQ4, KCNQ5 interacts with PRKG1, PRKG2.